Platelet-Derived Growth Factor Pathway in Pulmonary Arterial Hypertension: Still an Interesting Target?
The Platelet-Derived Growth Factor Pathway in Pulmonary Arterial Hypertension: Still an Interesting Target?. Julien Solinc, et al. Life (Basel). 2022 May;12(5):658. PMC9143262, F4

The PDGFRβ pathway in pulmonary smooth muscle cells. Binding of PDGF to PDGFRβ and its subsequent autophosphorylation have been shown to trigger multiple signals in pulmonary smooth muscle cells. It activates the ras/Erk pathway promoting Cyclin D1 transcription, a major regulator of the cell cycle. The Akt/mTOR pathway was also demonstrated to induce STIM1 and Orai1 expression. The complex Orai1/STIM1 is responsible for store-operated calcium entry into PASMC leading to contraction and proliferation. The PDGF pathway stimulates JAK and the STAT transcription factors leading to enhanced expression of NFATc2 and CaSR which are both pro-proliferative. CaSR also activates TRPC channels calcium entry which provokes contraction and proliferation. PDGF stimulation increases Foxo4 ubiquitination and degradation. Foxo4 is a transcription factor that downregulates Cyclin D1 expression, a process alleviated upon PDGF activation. PDGFRβ activity is enhanced by direct interaction with the serotonin transporter 5-HTT which is increased during PAH. ER, endoplasmic reticulum; STIM1, stromal interaction molecule 1; ORAI1, ORAI Calcium Release-Activated Calcium Modulator 1; CaSR, extracellular calcium sensing receptor; TRPC, Transient Receptor Potential Cation Channel; 5-HTR, Serotonin receptor; JAK, Janus kinase; STAT, signal transducer and activator of transcription proteins; NFATc2, Nuclear factor of activated T-cells, cytoplasmic 2; ras, rat sarcoma virus; Erk, Extracellular signal-regulated kinase; Pi3k, Phosphoinositide 3-kinase; Akt, Protein kinase B; mTOR, Mechanistic Target Of Rapamycin Kinase; Foxo4, Forkhead box protein O4.

Possible Homo sapiens genes, matched automatically to the figure's text: CA1, CASR, STAT1, STAT3, FOXO4, CCND1, STIM1, ORAI1, MTOR
Possible Mus musculus genes, matched automatically to the figure's text: Casr, Stat1, Stat3, Foxo4, Ccnd1, ras, Stim1, Orai1, Mtor
